Organism: Escherichia coli (strain K12)

Sub-pathway: D-fructose 6-phosphate from D-sorbitol 6-phosphate
Step 1 of 1: Sorbitol-6-phosphate 2-dehydrogenase, gene srlD (b2705), UniProt P05707, EC 1.1.1.140
  D-sorbitol 6-phosphate + NAD(+) = beta-D-fructose 6-phosphate + NADH + H(+) [RHEA:19837] PMID:6384188
  Evidence for the pathway: curator inference (PMID:6384188)

Pathway: D-sorbitol degradation (carbohydrate metabolism) in Escherichia coli (strain K12).
